COIL: innate immunity interactions
Curated in InnateDB. Organism: Homo sapiens.

- APP physically associates with COIL (physical association). protein array, PMID 21832049